MNXR153813: Cadaverine transport via ABC system periplasm

Reaction: H(+) (MNXM1) [side 1] + ADP (MNXM40333) [side 1] + cadaverine (MNXM943) [side 1] + phosphate (MNXM9) [side 1] = ATP (MNXM3) [side 1] + cadaverine (MNXM943) [side 2] + H2O (WATER) [side 1]
Mass and charge balanced. Transport between compartments.

The same reaction in each source database:
- BiGG 15DAPabcpp (Cadaverine transport via ABC system periplasm): 1,5-Diaminopentane [cytosol] + ADP C10H12N5O10P2 [cytosol] + H+ [cytosol] + Phosphate [cytosol] = ATP C10H12N5O13P3 [cytosol] + H2O H2O [cytosol] + 1,5-Diaminopentane [periplasm]
